DHEAS metabolic pathway and signaling
Intracrine Formation of Steroid Hormones in Breast Cancer, Epidermal Keratinocyte, Dermal Fibroblast, and Adipocyte Cell Lines Measured by LC-MS/MS. Emre Karakus, et al. Int J Mol Sci. 2025 Feb;26(3). PMC11818555, F7

DHEAS metabolic pathway and signaling. Cells were incubated with increasing concentrations of DHEAS and incubated over 24–72 h (see Figure 3, Figure 4, Figure 5 and Figure 6). Steroid concentrations were determined in cell lysates and cell culture media for the DHEAS metabolites indicated. Whereas DHEAS and DHEA were detected in cell lysates and media from all cell lines, T, DHT, and E2 were only detected in the cell culture media of some of the cell lines and, thus, represent a cell-type-specific metabolic phenotype. The steroids T and DHT are potent activators of the AR, while E2 is an agonist of the ER. Black arrow: carrier-mediated uptake of DHEAS; red dotted arrows: passive diffusion of the lipophilic steroids DHEA, A4, T, DHT, and E2. Figure created with BioRender

Candidate Homo sapiens genes, from OCR of the figure and alias matching: BCR, IGKV3D-20, SULT2A1, IGBP1, STS, HSD17B1, AR
